Major pathways and genes related to major depressive disorder (MDD)
Analyzing the genes and pathways related to major depressive disorder via a systems biology approach. Ting Fan, et al. Brain Behav. 2020 Feb;10(2):e01502. PMC7010578, Figure 4

Diagram of the major pathways and genes related to major depressive disorder (MDD). MDD is a complex disease with a number of genes and pathways coordinated and interrelated by multiple systems. The nodes in the rectangle represent the genes involved in each pathway. Small elliptical nodes represent neurotransmitters such as GABA, serotonin, dopamine, and glutamate. The large ellipse represents the main pathway involved in MDD. The dashed line and the solid line represent the indirect and direct relationship between the parts; the line of the arrow or breakpoint indicates the activation and inhibition of the action, respectively

Candidate Homo sapiens genes, from OCR of the figure and alias matching: GRB2, TGFA, ERBB2, BDNF, NTRK1, NTRK2, CRK, FRS2, MALL, CLOCK, DRD2, DRD1, GRIK2, CASP3
